(1S,4R)-menthone + NADPH + O2 + H(+) = (4S,7R)-7-isopropyl-4-methyloxepan-2-one + NADP(+) + H2O
Rhea reaction RHEA:54872

Left side:
- (1S,4R)-menthone [(+)-menthone]: CHEBI:31; formula C10H18O, charge 0; SMILES CC(C)[C@H]1CC[C@H](C)CC1=O
- NADPH [NADPH(4−)]: CHEBI:57783; formula C21H26N7O17P3, charge -4; SMILES NC(=O)C1=CN([C@@H]2O[C@H](COP(=O)([O-])OP(=O)([O-])OC[C@H]3O[C@@H](n4cnc5c(N)ncnc54)[C@H](OP(=O)([O-])[O-])[C@@H]3O)[C@@H](O)[C@H]2O)C=CC1
- O2 [dioxygen]: CHEBI:15379; formula O2, charge 0; SMILES O=O
- H(+) [hydron]: CHEBI:15378; formula H, charge 1; SMILES [H+]
Right side:
- (4S,7R)-7-isopropyl-4-methyloxepan-2-one: CHEBI:138383; formula C10H18O2, charge 0; SMILES CC(C)[C@H]1CC[C@H](C)CC(=O)O1
- NADP(+) [NADP(3−)]: CHEBI:58349; formula C21H25N7O17P3, charge -3; SMILES NC(=O)c1ccc[n+]([C@@H]2O[C@H](COP(=O)([O-])OP(=O)([O-])OC[C@H]3O[C@@H](n4cnc5c(N)ncnc54)[C@H](OP(=O)([O-])[O-])[C@@H]3O)[C@@H](O)[C@H]2O)c1
- H2O [water]: CHEBI:15377; formula H2O, charge 0; SMILES O
Reaction SMILES (left to right): CC(C)[C@H]1CC[C@H](C)CC1=O.NC(=O)C1=CN([C@@H]2O[C@H](COP(=O)([O-])OP(=O)([O-])OC[C@H]3O[C@@H](N4C=NC5=C4N=CN=C5N)[C@H](OP(=O)([O-])[O-])[C@@H]3O)[C@@H](O)[C@H]2O)C=CC1.O=O.[H+]>>CC(C)[C@H]1CC[C@H](C)CC(=O)O1.NC(=O)C1=CC=C[N+]([C@@H]2O[C@H](COP(=O)([O-])OP(=O)([O-])OC[C@H]3O[C@@H](N4C=NC5=C4N=CN=C5N)[C@H](OP(=O)([O-])[O-])[C@@H]3O)[C@@H](O)[C@H]2O)=C1.[H]O[H]
Status: approved, chemically balanced.
Cross-references: MetaCyc RXN-9442
Specific form of: menthone + NADPH + O2 + H(+) = 7-isopropyl-4-methyloxepan-2-one + NADP(+) + H2O (RHEA:55016)

Enzymes curated in Swiss-Prot (1 proteins, 1 organisms):
- Rhodococcus erythropolis (Arthrobacter picolinophilus): Monocyclic monoterpene ketone monooxygenase (P82679; physiological direction left-to-right; experimental; PMID:10769172)

Literature: PMID:26771671, PMID:10769172
